Amino sugar and nucleotide sugar metabolism /// Fructose and mannose metabolism /// Starch and sucrose metabolism in an organism that the file does not name
Subsystem of OptFlux repository model iCM925, a genome-scale metabolic model of an organism that the file does not name. It holds 1 reaction and 3 genes.

- atp + fru → adp + f6p + h in the cytoplasm. Hexokinase (D-fructose:ATP) (EC 2.7.1.1, 2.7.1.4), encoded by Cbei_3497 or Cbei_5009 or Cbei_4565.

Genes: Cbei_3497, Cbei_5009, Cbei_4565